Organism: Mus musculus

Ligands in cell-cell communication lists:
- Npy (Pro-neuropeptide Y): listed by Baccin 2020, Cain 2020, CellChatDB v2, CellTalkDB, ConnectomeDB2025, NicheNet v1, OmniPath ligrecextra, Skelly 2018; NPY signalling; secreted signaling; KEGG: mmu04080; inferred from the human pair; stimulation; secreted ligand; curators' verdict: not expressed; PMID 17979777, 15966750, 7592911, 7493937
- Ppy (Pancreatic polypeptide prohormone): listed by Baccin 2020, Cain 2020, CellChatDB v2, ConnectomeDB2025, NicheNet v1, OmniPath ligrecextra, Skelly 2018, Yuzwa 2016; NPY signalling; secreted signaling; KEGG: mmu04080; inferred from the human pair; stimulation; secreted ligand; curators' verdict: not expressed; PMID 16807358, 7592911, 8643460, 7493937, 18767100, 35507650
- Pyy (Peptide YY): listed by Baccin 2020, Cain 2020, CellChatDB v2, ConnectomeDB2025, NicheNet v1, Skelly 2018, Yuzwa 2016; NPY signalling; secreted signaling; KEGG: mmu04080; inferred from the human pair; secreted ligand; curators' verdict: not expressed; PMID 7592911
- Agt (Angiotensinogen): listed by NicheNet v1; predicted
- Anxa1 (Annexin A1): listed by NicheNet v1; predicted
- Apln (Apelin): listed by NicheNet v1; predicted
- App (Amyloid-beta precursor protein): listed by NicheNet v1; predicted
- C3 (Complement C3): listed by NicheNet v1; predicted
- Ccl19 (C-C motif chemokine 19): listed by NicheNet v1; predicted
- Ccl20 (C-C motif chemokine 20): listed by NicheNet v1; predicted
- Ccl21a (C-C motif chemokine 21a): listed by NicheNet v1; predicted
- Ccl25 (C-C motif chemokine 25): listed by NicheNet v1; predicted
- Ccl28 (C-C motif chemokine 28): listed by NicheNet v1; predicted
- Ccl5 (C-C motif chemokine 5): listed by NicheNet v1; predicted
- Cort (Cortistatin): listed by NicheNet v1; predicted
- Cxcl1 (Growth-regulated alpha protein): listed by NicheNet v1; predicted
- Cxcl10 (C-X-C motif chemokine 10): listed by NicheNet v1; predicted
- Cxcl11 (C-X-C motif chemokine 11): listed by NicheNet v1; predicted
- Cxcl12 (Stromal cell-derived factor 1): listed by NicheNet v1; predicted
- Cxcl13 (C-X-C motif chemokine 13): listed by NicheNet v1; predicted
- Cxcl16 (C-X-C motif chemokine 16): listed by NicheNet v1; predicted
- Cxcl2 (C-X-C motif chemokine 2): listed by NicheNet v1; predicted
- Cxcl5 (C-X-C motif chemokine 5): listed by NicheNet v1; predicted
- Cxcl9 (C-X-C motif chemokine 9): listed by NicheNet v1; predicted
- Gal (Galanin peptides): listed by NicheNet v1; predicted
- Gm13306: listed by NicheNet v1; predicted
- H3BK86: listed by OmniPath ligrecextra; stimulation; PMID 7592911, 7493937
- Hc: listed by NicheNet v1; predicted
- Hebp1 (Heme-binding protein 1): listed by NicheNet v1; predicted
- Insl5 (Insulin-like peptide INSL5): listed by NicheNet v1; predicted
- Kng1 (Kininogen-1): listed by NicheNet v1; predicted
- Nms (Neuromedin-S): listed by NicheNet v1; predicted
- Nmu (Neuromedin-U): listed by NicheNet v1; predicted
- Npb (Neuropeptide B): listed by NicheNet v1; predicted
- Npw: listed by NicheNet v1; predicted
- Pdyn (Proenkephalin-B): listed by NicheNet v1; predicted
- Penk (Proenkephalin-A): listed by NicheNet v1; predicted
- Pf4 (Platelet factor 4): listed by NicheNet v1; predicted
- Pmch (Pro-MCH): listed by NicheNet v1; predicted
- Pnoc (Prepronociceptin): listed by NicheNet v1; predicted
- Pomc (Pro-opiomelanocortin): listed by NicheNet v1; predicted
- Ppbp: listed by NicheNet v1; predicted
- Rln3 (Relaxin-3): listed by NicheNet v1; predicted
- Saa1 (Serum amyloid A-1 protein): listed by NicheNet v1; predicted
- Sst (Somatostatin): listed by NicheNet v1; predicted

Receptor: Npy4r
Protein name: Neuropeptide Y receptor type 4